D-Fructose 1,6-bisphosphate = Dihydroxy-acetone phosphate + D-Glyceraldehyde 3-phosphate ( Glycolysis and Gluconeogenesis )

Organism: Homo sapiens
Source: INOH (Pathway Commons 12) MI0024750

Steps:

Step 1: Lyase process
Inputs: D-Fructose 1,6-bisphosphate
Outputs: D-Glyceraldehyde 3-phosphate + Dihydroxy-acetone phosphate
Reversible.
Location: cell
Enzyme or catalyst: ALDOB | ALDOA | ALDOC
Follows, from another pathway: NADH + 1,3-Bisphospho-D-glyceric acid = NAD+ + D-Glyceraldehyde 3-phosphate + Orthophosphate ( Glycolysis and Gluconeogenesis )

Participating genes (3): ALDOA, ALDOB, ALDOC